MNXR160557: reaction in the MetaNetX namespace

Reaction: Palmitoylcardiolipin (MNXM1093692) + glycerol (MNXM89612) = Phosphatidylglycerol dihexadecanoyl (MNXM1093978)
Not balanced or not checked.
Compounds:
- Palmitoylcardiolipin (MNXM1093692; biggM:palmcdlpn)
- glycerol (MNXM89612; chebi:17754), C3H8O3, charge 0, SMILES OCC(O)CO
- Phosphatidylglycerol dihexadecanoyl (MNXM1093978; biggM:phosglcdihexdec)

The same reaction in each source database:
- BiGG PGHGP: Glycerol + Palmitoylcardiolipin = Phosphatidylglycerol dihexadecanoyl
